NRP2+PLXND1
Organism: Homo sapiens
Identifier: complex of O60462_Q9Y4D7

Regulation collected from pathway and interaction resources:
SEMA3G (Semaphorin-3G) acts on NRP2+PLXND1 [ICELLNET; PMID 27880905]

Intercellular roles and location: adhesion, cell adhesion, cell surface, cell surface ligand, extracellular, plasma membrane, plasma membrane transmembrane, receptor, transmembrane